Reaction: H2O + Pyridoxal phosphate <-> Phosphate + Pyridoxal (SABIO-RK)

Homo sapiens: pyridoxal phosphatase (EC 3.1.3.74).
  - Pyridoxal phosphate + H2O => Pyridoxal + Phosphate; rate law Michaelis-Menten; pH 7.4, 37 °C; Km(Pyridoxal phosphate) 1.29e-06 ± 1.6e-07 M, concentration(Pyridoxal phosphate) 2e-06 to 2e-05 M, Vmax 0.0001192 ± 2.167e-06 mol s^-1 g^-1, Vmax/Km(Pyridoxal phosphate) 4.617e+05 s^-1 g^-1, concentration(unknown compound) 2e-05 to 0.00016 mg/ml
  - H2O + Pyridoxal phosphate => Pyridoxal + Phosphate; rate law Michaelis-Menten; recombinant; pH 7.4, 37 °C; Vmax 2.367e-05 ± 6.667e-07 mol s^-1 g^-1, Km(Pyridoxal phosphate) 2.5e-06 ± 2e-07 M, kcat/Km(Pyridoxal phosphate) 6.08e+05 M^-1 s^-1, concentration(unknown compound) 2e-05 to 0.0003 M, kcat 1.52 s^-1
Homo sapiens: pyridoxal phosphatase (EC 3.1.3.74), PDXP (Q96GD0). Source: Purification and characterization of vitamin B6-phosphate phosphatase from human erythrocytes (PMID 1322411).
  - Pyridoxal phosphate + H2O => Pyridoxal + Phosphate; tissue erythrocyte; activated by Mg2+; rate law Michaelis-Menten; pH 7.4, 37 °C; Km(Pyridoxal phosphate) 1.47e-06 ± 2.3e-07 M, Vmax 5.3e-05 ± 2.033e-06 mol s^-1 g^-1, concentration(unknown compound) 4e-09 g, concentration(Pyridoxal phosphate) 1.38e-06 to 2.22e-05 M, concentration(Mg2+) 0.004 M
Homo sapiens: pyridoxal phosphatase (EC 3.1.3.74), PDXP (Q96GD0), PHOSPHO2 (Q8TCD6). Source: Metabolism of vitamin B-6 by human liver (PMID 6088736).
  - H2O + Pyridoxal phosphate => Phosphate + Pyridoxal; tissue liver; cofactor Mg2+